An enzyme class
Reactions measured:
- H2O + trans,trans-Farnesyl diphosphate <-> Diphosphate + Nerolidol
- H2O + Geranyl diphosphate <-> Diphosphate + (+)-Linalool

EC 4.2.3.48, (3S,6E)-nerolidol synthase (SABIO-RK enzyme)
Other names: (2E,6E)-farnesyl-diphosphate diphosphate-lyase [(3S,6E)-nerolidol-forming]; (E)-nerolidol synthase; nerolidol synthase; (3S)-(E)-nerolidol synthase; FaNES1
Class: Lyases > Carbon-oxygen lyases > Acting on phosphates